Reaction: D-galactose (MNXM1108176) + Monogalactosyldiacylglycerol (1-(9Z,12Z)-octadecadienoyl,2-(7Z)-hexadecenoyl, 18:2(9Z,12Z)/16:1(7Z)) (MNXM146292) = Digalactosyldiacylglycerol (1-(9Z,12Z)-octadecadienoyl,2-(7Z)-hexadecenoyl, 18:2(9Z,12Z)/16:1(7Z)) (MNXM146274) + H2O (WATER)
Not balanced or not checked.
Compounds:
- D-galactose (MNXM1108176; chebi:4139), C6H12O6, charge 0, SMILES OC[C@H]1OC(O)[C@H](O)[C@@H](O)[C@H]1O
- Monogalactosyldiacylglycerol (1-(9Z,12Z)-octadecadienoyl,2-(7Z)-hexadecenoyl, 18:2(9Z,12Z)/16:1(7Z)) (MNXM146292; biggM:mgdg1829Z12Z1617Z)
- Digalactosyldiacylglycerol (1-(9Z,12Z)-octadecadienoyl,2-(7Z)-hexadecenoyl, 18:2(9Z,12Z)/16:1(7Z)) (MNXM146274; biggM:dgdg1829Z12Z1617Z)
- H2O (WATER; mnx:WATER), H2O, charge 0, SMILES [H]O[H]

The same reaction in each source database:
- ModelSEED: H2O + Digalactosyldiacylglycerol (1-(9Z,12Z)-octadecadienoyl,2-(7Z)-hexadecenoyl, 18:2(9Z,12Z)/16:1(7Z)) = Galactose + Monogalactosyldiacylglycerol (1-(9Z,12Z)-octadecadienoyl,2-(7Z)-hexadecenoyl, 18:2(9Z,12Z)/16:1(7Z))

Names: digalactosyl-diacylglycerol galactohydrolase (18:2(9Z,12Z)/16:1(7Z)); R_DGDGGH1829Z12Z1617Z

Source identifiers: ModelSEED rxn34904
MetaNetX MNXR180758
